Compound: Camelliol C
KEGG compound C19835

[Properties]
- Formula: C30H50O
- Exact mass: 426.3862
- Mol weight: 426.72

[Reactions]
- (S)-2,3-Epoxysqualene <=> Camelliol C (R09713, EC 5.4.99.38)

[Pathways]
- Sesquiterpenoid and triterpenoid biosynthesis (map00909)

[Classification]
- Phytochemical compounds > Terpenoids > Triterpenoids (C30) > Liner triterpenes

[Cross-references]
- PubChem: 135626302
- KNApSAcK: C00045251 C00049365
